Organism: Pseudomonas aeruginosa PAO1
Location: Cytoplasmic
General function: propionate catabolic process
Specific function: 2-methylcitrate dehydratase activity

Gene Ontology:
Function: 2-methylcitrate dehydratase activity
Process: propionate catabolic process

Protein: hypothetical protein (PA0881)